3-hydroxyacyl-CoA dehydrogenase type-2 (gene HSD17B10, UniProt Q99714, HMDBP00379, locus Xp11.2); also called 17-beta-HSD 10, 17-beta-hydroxysteroid dehydrogenase 10, 3-hydroxy-2-methylbutyryl-CoA dehydrogenase, 3-hydroxyacyl-CoA dehydrogenase type II, Endoplasmic reticulum-associated amyloid beta-peptide-binding protein, Mitochondrial RNase P protein 2, Mitochondrial ribonuclease P protein 2, Short-chain type dehydrogenase/reductase XH98G2, Type II HADH

Organism: Homo sapiens
EC: 1.1.1.35, 1.1.1.62, 1.1.1.239, 1.1.1.178, 1.1.1.53, 1.1.1.159
Location: Mitochondrion; Secreted
General function: Involved in oxidoreductase activity
Specific function: Functions in mitochondrial tRNA maturation. Part of mitochondrial ribonuclease P, an enzyme composed of MRPP1/TRMT10C, MRPP2/HSD17B10 and MRPP3/KIAA0391, which cleaves tRNA molecules in their 5'-ends. By interacting with intracellular amyloid-beta, it may contribute to the neuronal dysfunction associated with Alzheimer disease (AD).
Domains: adh_short (PF00106)

Reactions:
(S)-3-hydroxyacyl-CoA+NAD = 3-oxoacyl-CoA+NADH (experimental data)
reaction R04203 (experimental data)

Pathways:
2-Methyl-3-Hydroxybutryl CoA Dehydrogenase Deficiency (SMP00137); 3-Hydroxy-3-Methylglutaryl-CoA Lyase Deficiency (SMP00138); 3-hydroxyisobutyric acid dehydrogenase deficiency (SMP00521); 3-hydroxyisobutyric aciduria (SMP00522); 3-Methylcrotonyl Coa Carboxylase Deficiency Type I (SMP00237); 3-Methylglutaconic Aciduria Type I (SMP00139); 3-Methylglutaconic Aciduria Type III (SMP00140); 3-Methylglutaconic Aciduria Type IV (SMP00141); Alzheimer disease (map05010); Beta-Ketothiolase Deficiency (SMP00173); Fatty Acid Elongation In Mitochondria (SMP00054); Isobutyryl-coa dehydrogenase deficiency (SMP00523); Isovaleric acidemia (SMP00524); Isovaleric Aciduria (SMP00238); Long-chain-3-hydroxyacyl-coa dehydrogenase deficiency (LCHAD) (SMP00544); Maple Syrup Urine Disease (SMP00199); Methylmalonate Semialdehyde Dehydrogenase Deficiency (SMP00384); Methylmalonic Aciduria (SMP00200); Mitochondrial Beta-Oxidation of Short Chain Saturated Fatty Acids (SMP00480); Propionic Acidemia (SMP00236); Short-chain 3-hydroxyacyl-CoA dehydrogenase deficiency (SCHAD) (SMP00568); Valine, leucine and isoleucine degradation (map00280); Valine, leucine and isoleucine degradation (map00280); Valproic Acid Metabolism Pathway (SMP00635)

Associated metabolites:
NAD; NADH; 2-Methylacetoacetyl-CoA; 3-Oxohexadecanoyl-CoA; 3-Oxooctanoyl-CoA; Acetoacetyl-CoA; Heptanoyl-CoA; 3-Oxohexanoyl-CoA; (S)-Hydroxyhexanoyl-CoA; (S)-Hydroxyoctanoyl-CoA; 3-Oxodecanoyl-CoA; (S)-Hydroxydecanoyl-CoA; 2-Methyl-3-hydroxybutyryl-CoA; (S)-Methylmalonic acid semialdehyde; (S)-3-Hydroxyhexadecanoyl-CoA; (S)-3-Hydroxytetradecanoyl-CoA; 3-Oxotetradecanoyl-CoA; (S)-3-Hydroxydodecanoyl-CoA; 3-Oxododecanoyl-CoA; Hydrogen Ion; Diacylglycerol; Bile acid; Hydroxysteroid

Gene Ontology:
Biological process: branched-chain amino acid catabolic process; cellular nitrogen compound metabolic process; protein homotetramerization; lipid metabolic process; tRNA processing; Leydig cell differentiation; cell aging
Cellular component: mitochondrial inner membrane; mitochondrial matrix; endoplasmic reticulum; plasma membrane
Function: catalytic activity; binding; oxidoreductase activity
Molecular function: steroid binding; 3-hydroxyacyl-CoA dehydrogenase activity; beta-amyloid binding; estradiol 17-beta-dehydrogenase activity; 3-hydroxy-2-methylbutyryl-CoA dehydrogenase activity; cholate 7-alpha-dehydrogenase activity; NAD binding; acetoacetyl-CoA reductase activity
Process: metabolic process; physiological process; metabolism; oxidation reduction

References:
PMID 15489334, PMID 19413330, PMID 15772651, PMID 9338779, PMID 9671743, PMID 9553139, PMID 17236142, PMID 18252223, PMID 18984158, PMID 15342248, PMID 15087549, PMID 12696021, PMID 16148061